Reaction: 6,7-dihydro-5-oxo-leukotriene B4 (MNXM1107222) + ATP (MNXM3) + CoA (MNXM727276) = diphosphate (MNXM11) + 5-oxo-12(R)-hydroxy-eicosa-8E,10E,14Z-trienoyl-CoA (MNXM162805) + AMP (MNXM728294)
Mass and charge balanced.

The same reaction in each source database:
- BiGG: AMP C10H12N5O7P + Diphosphate + 5-oxo-12(R)-hydroxy-eicosa-8E,10E,14Z-trienoyl-CoA = ATP C10H12N5O13P3 + Coenzyme A + 6,7-dihydro-5-oxo-leukotriene B4

Names: RE3335

Source identifiers: BiGG RE3335C
MetaNetX MNXR191192
